Organism: Photorhabdus laumondii subsp. laumondii (strain DSM 15139 / CIP 105565 / TT01) (Photorhabdus luminescens subsp. laumondii)

Sub-pathway: isopentenyl diphosphate from 1-deoxy-D-xylulose 5-phosphate
Step 1 of 6: 1-deoxy-D-xylulose 5-phosphate reductoisomerase, gene dxr (plu0676), UniProt Q7N8P3, EC 1.1.1.267
  1-deoxy-D-xylulose 5-phosphate + NADPH + H(+) => 2-C-methyl-D-erythritol 4-phosphate + NADP(+) [RHEA:13717]
  Cofactors: Mg(2+), Mn(2+)
  Evidence for the pathway: by sequence model
Step 2 of 6: 2-C-methyl-D-erythritol 4-phosphate cytidylyltransferase, gene ispD (plu0713), UniProt Q7N8K7, EC 2.7.7.60
  2-C-methyl-D-erythritol 4-phosphate + CTP + H(+) = 4-CDP-2-C-methyl-D-erythritol + diphosphate [RHEA:13429]
  Evidence for the pathway: by sequence model
Step 3 of 6: 4-diphosphocytidyl-2-C-methyl-D-erythritol kinase, gene ispE (plu2067), UniProt Q7N589, EC 2.7.1.148
  4-CDP-2-C-methyl-D-erythritol + ATP = 4-CDP-2-C-methyl-D-erythritol 2-phosphate + ADP + H(+) [RHEA:18437]
  Evidence for the pathway: by sequence model
Step 4 of 6: 2-C-methyl-D-erythritol 2,4-cyclodiphosphate synthase, gene ispF (plu0714), UniProt Q7N8K6, EC 4.6.1.12
  4-CDP-2-C-methyl-D-erythritol 2-phosphate = 2-C-methyl-D-erythritol 2,4-cyclic diphosphate + CMP [RHEA:23864]
  Cofactors: a divalent metal cation
  Evidence for the pathway: by sequence model
Step 5 of 6: 4-hydroxy-3-methylbut-2-en-1-yl diphosphate synthase (flavodoxin), gene ispG (plu1376), UniProt Q7N706, EC 1.17.7.3
  (2E)-4-hydroxy-3-methylbut-2-enyl diphosphate + oxidized [flavodoxin] + H2O + 2 H(+) = 2-C-methyl-D-erythritol 2,4-cyclic diphosphate + reduced [flavodoxin] [RHEA:43604]
  Cofactors: [4Fe-4S] cluster
  Evidence for the pathway: by sequence model
Step 6 of 6: 4-hydroxy-3-methylbut-2-enyl diphosphate reductase, gene ispH (plu0594), UniProt Q7N8W9, EC 1.17.7.4
  isopentenyl diphosphate + 2 oxidized [2Fe-2S]-[ferredoxin] + H2O = (2E)-4-hydroxy-3-methylbut-2-enyl diphosphate + 2 reduced [2Fe-2S]-[ferredoxin] + 2 H(+) [RHEA:24488]
  dimethylallyl diphosphate + 2 oxidized [2Fe-2S]-[ferredoxin] + H2O = (2E)-4-hydroxy-3-methylbut-2-enyl diphosphate + 2 reduced [2Fe-2S]-[ferredoxin] + 2 H(+) [RHEA:24825]
  Cofactors: [4Fe-4S] cluster
  Function: Catalyzes the conversion of 1-hydroxy-2-methyl-2-(E)-butenyl 4-diphosphate (HMBPP) into a mixture of isopentenyl diphosphate (IPP) and dimethylallyl diphosphate (DMAPP). Acts in the terminal step of the DOXP/MEP pathway for isoprenoid precursor biosynthesis.
  Evidence for the pathway: by sequence model

Pathway: isopentenyl diphosphate biosynthesis via DXP pathway (isoprenoid biosynthesis) in Photorhabdus laumondii subsp. laumondii (strain DSM 15139 / CIP 105565 / TT01) (Photorhabdus luminescens subsp. laumondii).
